MNXR137146: glutamine-N5 methyltransferase

Reaction: S-adenosyl-L-homocysteine (MNXM1102167) + H(+) (MNXM1) + N(5)-methyl-L-glutamine (MNXM3307) = S-adenosyl-L-methionine (MNXM1363767) + L-glutamine (MNXM37)
Mass and charge balanced.
Compounds:
- S-adenosyl-L-homocysteine (MNXM1102167; chebi:57856), C14H20N6O5S, charge 0, SMILES NC1=NC=NC2=C1N=CN2[C@@H]1O[C@H](CSCC[C@H]([NH3+])C(=O)[O-])[C@@H](O)[C@H]1O
- H(+) (MNXM1; mnx:PROTON), H, charge 1, SMILES [H+]
- N(5)-methyl-L-glutamine (MNXM3307; chebi:58200), C6H12N2O3, charge 0, SMILES CNC(=O)CC[C@H]([NH3+])C(=O)[O-]
- S-adenosyl-L-methionine (MNXM1363767; chebi:59789), C15H23N6O5S, charge 1, SMILES C[S+](CC[C@H]([NH3+])C(=O)[O-])C[C@H]1O[C@@H](N2C=NC3=C2N=CN=C3N)[C@H](O)[C@@H]1O
- L-glutamine (MNXM37; chebi:58359), C5H10N2O3, charge 0, SMILES NC(=O)CC[C@H]([NH3+])C(=O)[O-]

The same reaction in each source database:
- ModelSEED rxn12661 (glutamine-N5 methyltransferase; GLNMT): S-Adenosyl-L-methionine + L-Glutamine = S-Adenosyl-homocysteine + H+ + N5-Methyl-L-glutamine
